Paper: Network and Pathway Analysis of Toxicogenomics Data. Gal Barel, et al. Front Genet. 2018;9:484. PMC6204403
Possible Homo sapiens genes, matched automatically to the figure's text: APOA4, HRG, SOD1, TOX, APOA5, APOA2, SOD2, APOA1, SOD3, APC
